POC1B (POC1 centriolar protein homolog B (Chlamydomonas))
Signalling relations curated in SPIKE. Organism: Homo sapiens.

- Interacts with: CUL4B (Y2H) [PMID 17145710]